EC 3.2.1.98: glucan 1,4-alpha-maltohexaosidase (BRENDA) (part 2 of 2)
Reaction: Hydrolysis of (1->4)-alpha-D-glucosidic linkages in amylaceous polysaccharides, to remove successive maltohexaose residues from the non-reducing chain ends

Protein in Geobacillus stearothermophilus: studied in [Ben Ali 2006, Khemakhem 2009]
Substrates and products in Geobacillus stearothermophilus: starch + H2O -> maltohexaose + maltopentaose [Ben Ali 2006]; starch + H2O -> maltohexaose + ? [Khemakhem 2009]
Specific activity in Geobacillus stearothermophilus: 845 µmol/min/mg (mutant AmyUS100DELTAIG/M197A) [Khemakhem 2009]
Variants in Geobacillus stearothermophilus: mutant AmyUS100DELTAIG with improved thermostability [Khemakhem 2009]; mutant AmyUS100DELTAIG/M197A shows alterations in the specific activity and the profile of starch hydrolysis. Incubation in the presence of Triton X-100 causes the decrease of 30% of the initial activity. Surfactant SDS and LAS cause a moderate denaturation of the activity by 55% and 30%, respectively. Incubation of the enzyme at 40°C with Ariel, Skip, Dixan, Det, NewDet, Nadhif and OMO increases the activity between 10% and 50%. Significantly lower requirement for calcium ions, high resistance to thermal inactivation, to chelators, to protease and to oxidative additives, in conjunction with conserved activity after storage [Khemakhem 2009]
pH optimum in Geobacillus stearothermophilus: 5.6 [Ben Ali 2006]
pH range in Geobacillus stearothermophilus: 4-9 [Khemakhem 2009]
Temperature optimum in Geobacillus stearothermophilus: 80 °C [Ben Ali 2006]
Thermal stability in Geobacillus stearothermophilus: 100 °C (mutant protein AmyUS100-IG missing Ile214-Gly215 residues, 70 min stable in presence of 25 mM CaCl2) [Ben Ali 2006]; 100 °C (wild-type Bacillus Amy, 15 min stable in presence of 100 mM CaCl2) [Ben Ali 2006]
Cloning in Geobacillus stearothermophilus: expressed in Escherichia coli [Ben Ali 2006]
Purification in Geobacillus stearothermophilus: affinity chromatography using the IMPACT-CN system [Ben Ali 2006]; by affinity purification [Khemakhem 2009]
Application in Geobacillus stearothermophilus: industry (high compatibility and performance of engineered alpha-amylase AmyUS100DIG/M197A, suggesting its potential application in detergent industry) [Khemakhem 2009]
Names used in Geobacillus stearothermophilus: alpha-amylase [Ben Ali 2006]; Amy [Ben Ali 2006]; maltohexaose-forming amylase [Ben Ali 2006]; AmyUS100 [Khemakhem 2009]; maltohexaose forming alpha-amylase [Khemakhem 2009]

Protein in Streptomyces sp.: studied in [Kumar 2012]
Natural substrates and products in Streptomyces sp.: starch + H2O -> maltohexaose + maltotetrose + maltotriose + maltose (product: the predominant products are maltohexaose (48%) followed by maltotetrose, maltotriose and maltose) [Kumar 2012]
Metals and ions in Streptomyces sp.: Ca2+ (essential for activity and protein folding) [Kumar 2012]
Activators (+) in Streptomyces sp.: 2-mercaptoethanol [Kumar 2012]; L-cysteine [Kumar 2012]
Inhibitors (-) in Streptomyces sp.: EDTA (approximately 50% loss of activity in the presence of 2 mM EDTA) [Kumar 2012]
Expression in Streptomyces sp.: up-regulated (soluble starch as well as raw starch induce the enzyme expression, induction being higher with raw starch) [Kumar 2012]
Subunits in Streptomyces sp.: heterodimer (1 * 36920 + 1 * 36300 , estimated from native PAGE) [Kumar 2012]
Molecular weight in Streptomyces sp.: 36300 Da (1 * 36920 + 1 * 36300 , estimated from native PAGE) [Kumar 2012]; 36920 Da (1 * 36920 + 1 * 36300 , estimated from native PAGE) [Kumar 2012]
pH optimum in Streptomyces sp.: 9 [Kumar 2012]
pH range in Streptomyces sp.: 7-10 [Kumar 2012]
Temperature optimum in Streptomyces sp.: 45 °C [Kumar 2012]
Temperature range in Streptomyces sp.: 40-50 °C [Kumar 2012]
pI in Streptomyces sp.: 6.3 (isoelectric focusing) [Kumar 2012]
Application in Streptomyces sp.: food industry (the enzyme preparation is effective in removing starch based stains) [Kumar 2012]
Names used in Streptomyces sp.: maltohexaose producing alkaline amylase [Kumar 2012]

Protein in Saccharomonospora viridis: studied in [Wang 2013]
Natural substrates and products in Saccharomonospora viridis: maltohexaose + H2O -> maltose + maltotetraose [Wang 2013]; maltopentaose + H2O -> ? [Wang 2013]; maltotetraose + H2O -> ? [Wang 2013]; maltotriose + H2O -> ? [Wang 2013]; the enzyme cannot hydrolyze maltose, alpha-cyclodextrin, beta-cyclodextrin, or pullulan [Wang 2013]; soluble starch + H2O -> maltose + ? [Wang 2013]
pH optimum in Saccharomonospora viridis: 6.6 [Wang 2013]
pH range in Saccharomonospora viridis: 6.6-8.6 (the enzyme shows at least 80% activity in the pH range of 6.6-8.6) [Wang 2013]
Temperature optimum in Saccharomonospora viridis: 60 °C [Wang 2013]
Application in Saccharomonospora viridis: food industry (the enzyme can be applied to manufacture high maltose syrup) [Wang 2013]
Names used in Saccharomonospora viridis: maltose-producing alpha-amylase [Wang 2013]

Protein in Microbacterium aurum: A0A1B3IKE0 [Valk 2016]
Natural substrates and products in Microbacterium aurum: starch + H2O -> ? (in Microbacterium aurum B8.A, the enzyme may contribute to degradation of starch granules by rapidly hydrolyzing the helical and linear starch chains that become exposed after pore formation by MaAmyA) [Valk 2016]
Substrates and products in Microbacterium aurum: 4-nitrophenyl alpha-maltoheptaoside + H2O -> 4-nitrophenol + maltoheptaose (immediate release of 4-nitrophenol) [Valk 2016]; granular starch + H2O -> maltotriose + maltose + D-glucose (incubation of granular starch with the enzyme does not result in accumulation of maltohexaose but in direct release of glucose, maltose and maltotriose) [Valk 2016]; maltoheptaose + H2O -> maltohexaose + maltotriose + maltose + D-glucose [Valk 2016]; the enzyme is inactive on maltose [Valk 2016]; soluble starch + H2O -> maltohexaose + maltotriose + maltose + D-glucose (initial accumulation of maltohexaose, which in time is further hydrolyzed to smaller altooligosaccharides, resulting in accumulation of mostly maltotriose, maltose and glucose) [Valk 2016]
Metals and ions in Microbacterium aurum: Ca2+ (activity is only observed in the presence of 10 mM of CaCl2) [Valk 2016]
Cloning in Microbacterium aurum: expressed in Escherichia coli as a full length protein with both N- and C-terminal His-tags [Valk 2016]
Names used in Microbacterium aurum: alpha-glucan 1,4-alpha-maltohexaosidase [Valk 2016]; MaAmyB [Valk 2016]

Protein in Bacillus subtilis: studied in [Ben Messaoud 2004]
Substrates and products in Bacillus subtilis: amylose + H2O -> maltohexaose + maltoheptaose [Ben Messaoud 2004]
Molecular weight in Bacillus subtilis: 60000 Da (SDS-PAGE) [Ben Messaoud 2004]
pH optimum in Bacillus subtilis: 6 [Ben Messaoud 2004]
Temperature optimum in Bacillus subtilis: 65 °C [Ben Messaoud 2004]
Thermal stability in Bacillus subtilis: 65-70 °C (5-3h half-life of the enzyme) [Ben Messaoud 2004]
Purification in Bacillus subtilis: acetone precipitation, gel filtration, ion-exchange chromatography [Ben Messaoud 2004]
Application in Bacillus subtilis: food industry (production of maltohexaose with low sweetness, low viscosity, and high efficiency for the uptake of energy by humans) [Ben Messaoud 2004]
Names used in Bacillus subtilis: maltohexaose and maltoheptaose-forming amylase [Ben Messaoud 2004]

Protein in Klebsiella pneumoniae IFO-3321: IFO-3321 [Nakakuki 1982a, Nakakuki 1982b]
Substrates and products in Klebsiella pneumoniae IFO-3321: amylose + H2O -> maltohexaose (short-chain amylose, DP, average degree of polymerization, = 23) [Nakakuki 1982a]; amylose + H2O -> maltohexaose (reduced short-chain amylose: about 95% of the rate of short-chain amylose) [Nakakuki 1982a]; no reaction on alpha-, beta- or gamma-cyclodextrin, pullulan and maltose [Nakakuki 1982a]; substrate and product specificity, overview [Nakakuki 1982a]; exo action pattern [Nakakuki 1982a]; amylopectin beta-amylase limit dextrin + H2O -> oligosaccharide [Nakakuki 1982b]; glycogen beta-amylase limit dextrin + H2O -> oligosaccharide [Nakakuki 1982b]

Protein in Bacillus licheniformis: studied in [Tran 2014]
Substrates and products in Bacillus licheniformis: maltononaose + H2O -> maltohexaose + maltotriose (preferred substrate; product: major products) [Tran 2014]
KM in Bacillus licheniformis: 0.36 mM for maltononaose (pH and temperature not specified in the publication) [Tran 2014]
kcat in Bacillus licheniformis: 12.86 s-1 for maltononaose (pH and temperature not specified in the publication) [Tran 2014]
kcat/KM in Bacillus licheniformis: 35.72 mM-1 s-1 for maltononaose (pH and temperature not specified in the publication) [Tran 2014]
Cloning in Bacillus licheniformis: expressed in Escherichia coli strain MC1061 [Tran 2014]
Purification in Bacillus licheniformis: Ni-NTA resin column chromatography [Tran 2014]
Names used in Bacillus licheniformis: thermostable alpha-amylase [Tran 2014]

Protein in Niallia circulans G-6: G-6 [Takasaki 1982]
Substrates and products in Niallia circulans G-6: products have alpha-configuration [Takasaki 1982]; G-6, alpha-1,6-glucosidic linkages in pullulan, amylopectin etc.: not a substrate [Takasaki 1982]; G-6, action pattern [Takasaki 1982]; starch + H2O -> maltohexaose + ? (soluble starch; product: main product) [Takasaki 1982]; starch + H2O -> maltohexaose + ? (soluble starch; product: G-6, about 30-34% maltohexaose) [Takasaki 1982]

Protein in Niallia circulans F-2: F-2 [Taniguchi 1982]
Substrates and products in Niallia circulans F-2: maltohexaose + H2O -> maltose + maltotetraose (product: main product) [Taniguchi 1982]; starch + H2O -> maltohexaose + ? (F-2, potato starch granules: 40%, corn starch: 83% and barley starch: 71%; product: main product) [Taniguchi 1982]; starch + H2O -> maltohexaose + ? (F-2, potato starch granules: 40%, corn starch: 83% and barley starch: 71%; product: F-2, produces only maltohexaose in the early stage of the reaction) [Taniguchi 1982]; starch + H2O -> maltohexaose + ? (F-2, gelatinized starch; product: main product) [Taniguchi 1982]; starch + H2O -> maltohexaose + ? (F-2, gelatinized starch; product: F-2, produces only maltohexaose in the early stage of the reaction) [Taniguchi 1982]

Protein in Microbacterium aurum B8.A: A0A1B3IKE0 [Valk 2016]
Natural substrates and products in Microbacterium aurum B8.A: starch + H2O -> ? (in Microbacterium aurum B8.A, the enzyme may contribute to degradation of starch granules by rapidly hydrolyzing the helical and linear starch chains that become exposed after pore formation by MaAmyA) [Valk 2016]
Substrates and products in Microbacterium aurum B8.A: 4-nitrophenyl alpha-maltoheptaoside + H2O -> 4-nitrophenol + maltoheptaose (immediate release of 4-nitrophenol) [Valk 2016]; granular starch + H2O -> maltotriose + maltose + D-glucose (incubation of granular starch with the enzyme does not result in accumulation of maltohexaose but in direct release of glucose, maltose and maltotriose) [Valk 2016]; maltoheptaose + H2O -> maltohexaose + maltotriose + maltose + D-glucose [Valk 2016]; the enzyme is inactive on maltose [Valk 2016]

Protein in Enterobacter cloacae: studied in [Kainuma 1972]
Substrates and products in Enterobacter cloacae: amylopectin + H2O -> maltohexaose + ? [Kainuma 1972]; amylose + H2O -> maltohexaose [Kainuma 1972]; starch + H2O -> maltohexaose + ? (product: main product) [Kainuma 1972]
Names used in Enterobacter cloacae: G6-producing amylase [Kainuma 1972]

Protein in Geobacillus stearothermophilus US100: studied in [Ben Ali 2006, Khemakhem 2009]
Substrates and products in Geobacillus stearothermophilus US100: starch + H2O -> maltohexaose + maltopentaose [Ben Ali 2006]; starch + H2O -> maltohexaose + ? [Khemakhem 2009]

Protein in Bacillus subtilis US116: studied in [Ben Messaoud 2004]
Substrates and products in Bacillus subtilis US116: amylose + H2O -> maltohexaose + maltoheptaose [Ben Messaoud 2004]

Protein in Bacillus sp. (in: Bacteria) 707: P19571 [Kanai 2006]
Substrates and products in Bacillus sp. (in: Bacteria) 707: amylose + H2O -> maltohexaose (product: the G6-amylase can hydrolyze almost no maltohexaose and its shorter oligosaccharides as substrates) [Kanai 2006]

Protein in Bacillus licheniformis ATCC 27811: studied in [Tran 2014]
Substrates and products in Bacillus licheniformis ATCC 27811: maltononaose + H2O -> maltohexaose + maltotriose (preferred substrate; product: major products) [Tran 2014]

References:
[Kainuma 1972] Kainuma, K.; Kobayashi, S.; Ito, T.; Suzuki, S. Isolation and action pattern of maltohexaose producing amylase from Aerobacter aerogenes (1972), FEBS Lett., 26, 281-285.
[Nakakuki 1982a] Nakakuki, T.; Azuma, K.; Monma, M.; Kainuma, K. Purification and some properties of an extracellular exo-maltohexaohydrolase from an Aerobacter aerogenes mutant (1982), J. Jpn. Soc. Starch Sci., 29, 188-197.
[Nakakuki 1982b] Nakakuki, T.; Kainuma, K exo-Maltohexaohydrolase. Recent development of studies on the exo-maltohexaohydrolase (1982), J. Jpn. Soc. Starch Sci., 29, 138-144.
[Takasaki 1982] Takasaki, Y. Production of maltohexaose by alpha-amylase from Bacillus circulans G-6 (1982), Agric. Biol. Chem., 46, 1539-1547.
[Taniguchi 1982] Taniguchi, H.; Odashima, F.; Igarashi, M.; Maruyama, Y.; Nakamura, M. Characterization of a potato starch-digesting bacterium and its production of amylase (1982), Agric. Biol. Chem., 46, 2107-2115.
[Ben Ali 2006] Ben Ali, M.; Khemakhem, B.; Robert, X.; Haser, R.; Bejar, S. Thermostability enhancement and change in starch hydrolysis profile of the maltohexaose-forming amylase of Bacillus stearothermophilus US100 strain (2006), Biochem. J., 394, 51-56.
[Ben Messaoud 2004] Ben Messaoud, E.; Ben Ali, M.; Elleuch, N.; Masmoudi, N.F.; Bejar, S. Purification and properties of a maltoheptaose- and maltohexaose-forming amylase produced by Bacillus subtilis US116 (2004), Enzyme Microb. Technol., 34, 662-666.
[Kanai 2006] Kanai, R.; Haga, K.; Akiba, T.; Yamane, K.; Harata, K. Role of Trp140 at subsite -6 on the maltohexaose production of maltohexaose-producing amylase from alkalophilic Bacillus sp.707 (2006), Protein Sci., 15, 468-477.
[Khemakhem 2009] Khemakhem, B.; Ali, M.B.; Aghajari, N.; Juy, M.; Haser, R.; Bejar, S. Engineering of the alpha-amylase from Geobacillus stearothermophilus US100 for detergent incorporation (2009), Biotechnol. Bioeng., 102, 380-389.
[Wang 2013] Wang, X.; Li, M.; Li, X.; Huang, J.; Huang, Y.; Du, L.; Huang, R.; Wei, Y. Gene cloning, expression and enzymatic characterization of a high maltose-producing alpha-amylase from Saccharomonospora viridis (2013), Chin. J. Appl. Environ. Biol., 19, 342-345.
[Tran 2014] Tran, P.L.; Lee, J.S.; Park, K.H. Experimental evidence for a 9-binding subsite of Bacillus licheniformis thermostable alpha-amylase (2014), FEBS Lett., 588, 620-624.
[Kumar 2012] Kumar, L.; Subramanian, G.; Ayyadurai, S.; Sharma, T.; Singh, S.; Meenakshi, R. Studies on a maltohexaose (G6) producing alkaline amylase from a novel alkalophilic Streptomyces species (2012), IIOAB J., 3, 15-30.
[Valk 2016] Valk, V.; van der Kaaij, R.M.; Dijkhuizen, L. Characterization of the starch-acting MaAmyB enzyme from Microbacterium aurum B8.A representing the novel subfamily GH13_42 with an unusual, multi-domain organization (2016), Sci. Rep., 6, 36100 .